A human disease entry

Genes
- HDAC6 (histone deacetylase 6)

This disease is Chondrodysplasia Chassaing-Lacombe type.
KEGG disease H02260
Also called: Chondrodysplasia with platyspondyly, distinctive brachydactyly, hydrocephaly, and microphthalmia
Category: Congenital malformation

Chondrodysplasia Chassaing-Lacombe type is also known as chondrodysplasia with platyspondyly, distinctive brachydactyly, hydrocephaly, and microphthalmia (CPBHM). It is caused by mutations in HDAC6 and inherited as an X-linked dominant trait. HDAC6 is a deacetylase that has numerous substrates, one of which is acetylated alpha tubulin. It is known that the level of alpha tubulin acetylation acts on the dynamic of microtubules, and therefore on cell motility and migration.

Classification
- Human diseases in ICD-11 classification > 20 Developmental anomalies > Multiple developmental anomalies or syndromes > LD2F  Syndromes with multiple structural anomalies, without predominant body system involvement

Cross-references
- ICD-11: LD2F.1Y
- OMIM: 300863

References
- Chassaing N et al. X-linked dominant chondrodysplasia with platyspondyly, distinctive brachydactyly, hydrocephaly, and microphthalmia. Am J Med Genet A 136A:307-12 (2005) doi:10.1002/ajmg.a.30570
- Simon D et al. A mutation in the 3'-UTR of the HDAC6 gene abolishing the post-transcriptional regulation mediated by hsa-miR-433 is linked to a new form of dominant X-linked chondrodysplasia. Hum Mol Genet 19:2015-27 (2010) doi:10.1093/hmg/ddq083
